TRNA modification in Brucella suis biovar 1 (strain 1330)

Class: tRNA modification

Member: tRNA-cytidine(32) 2-sulfurtransferase, gene ttcA (BR0831), UniProt Q8G189, EC 2.8.1.-
  cytidine(32) in tRNA + S-sulfanyl-L-cysteinyl-[cysteine desulfurase] + AH2 + ATP => 2-thiocytidine(32) in tRNA + L-cysteinyl-[cysteine desulfurase] + A + AMP + diphosphate + H(+) [RHEA:57048]
  Cofactors: Mg(2+), [4Fe-4S] cluster
  Location: Cytoplasm
  Evidence for the pathway: by sequence model
